cadaverine + O2 + H2O = 5-aminopentanal + H2O2 + NH4(+)
Rhea reaction RHEA:69132

Left side:
- cadaverine [cadaverine(2+)]: CHEBI:58384; formula C5H16N2, charge 2; SMILES [NH3+]CCCCC[NH3+]
- O2 [dioxygen]: CHEBI:15379; formula O2, charge 0; SMILES O=O
- H2O [water]: CHEBI:15377; formula H2O, charge 0; SMILES O
Right side:
- 5-aminopentanal [5-ammoniopentanal]: CHEBI:144896; formula C5H12NO, charge 1; SMILES [NH3+]CCCCC=O
- H2O2 [hydrogen peroxide]: CHEBI:16240; formula H2O2, charge 0; SMILES OO
- NH4(+) [ammonium]: CHEBI:28938; formula H4N, charge 1; SMILES [NH4+]
Reaction SMILES (left to right): [NH3+]CCCCC[NH3+].O=O.[H]O[H]>>[H]C(=O)CCCC[NH3+].[H]OO[H].[H][N+]([H])([H])[H]
Status: approved, chemically balanced.
Gene Ontology function: GO:0008131 primary methylamine oxidase activity
Cross-references: MetaCyc RXN-11784; KEGG R06740
Specific form of: a primary methyl amine + O2 + H2O = an aldehyde + H2O2 + NH4(+) (RHEA:16153)

Enzymes curated in Swiss-Prot (8 proteins, 6 organisms):
- Heliotropium indicum (Indian heliotrope): HSO, Homospermidine oxidase (A0A8T9EMC0; physiological direction left-to-right; experimental; PMID:35212762); AO2, Copper amine oxidase 2 (A0A8T9EMJ1; physiological direction left-to-right; experimental; PMID:35212762)
- Homo sapiens (Human): AOC1, Diamine oxidase [copper-containing] (P19801; physiological direction left-to-right; experimental; PMID:12072962)
- Phlegmariurus tetrastichus (Tropical firmoss) (Lycopodium tetrastichum): CAO2, Copper amine oxidase 2 (A0A8F1SZL0; physiological direction left-to-right; experimental; PMID:34112718); CAO1, Copper amine oxidase 1 (A0A8F1SZL3; physiological direction left-to-right; experimental; PMID:34112718, PMID:37938780)
- Mus musculus (Mouse): Aoc1, Diamine oxidase [copper-containing] (Q8JZQ5; physiological direction left-to-right; by similarity)
- Rattus norvegicus (Rat): Aoc1, Diamine oxidase [copper-containing] (P36633; physiological direction left-to-right; by similarity)
- Sus scrofa (Pig): AOC1, Diamine oxidase [copper-containing] (Q9TRC7; physiological direction left-to-right; by similarity)

Literature: PMID:12072962, PMID:1260033, PMID:15221502
